EC 6.2.2.2: oxazoline synthase

Other names: cyanobactin cyclodehydratase; cyanobactin heterocyclase
Class: Ligases (EC 6.-.-.-) > Forming carbon-sulfur bonds (EC 6.2.-.-) > Amide--thiol ligases (EC 6.2.2.-)
Reaction catalysed:
- L-amino acyl-L-seryl-[protein] + ATP = (S,S)-2-(C-substituted-aminomethyl)-4-acyl-2-oxazoline-[protein] + ADP + phosphate + H(+)
- L-amino acyl-L-threonyl-[protein] + ATP = (S,S)-2-(C-substituted-aminomethyl)-4-acyl-5-methyl-2-oxazoline-[protein] + ADP + phosphate + H(+)
- L-amino acyl-L-cysteinyl-[protein] + ATP = (1S,4R)-2-(C-substituted-aminomethyl)-4-acyl-2-thiazoline-[protein] + ADP + phosphate + H(+)
Rhea reactions: L-amino acyl-L-seryl-[protein] + ATP = (S,S)-2-(C-substituted-aminomethyl)-4-acyl-2-oxazoline-[protein] + ADP + phosphate + H(+) (RHEA:63340); L-amino acyl-L-threonyl-[protein] + ATP = (S,S)-2-(C-substituted-aminomethyl)-4-acyl-5-methyl-2-oxazoline-[protein] + ADP + phosphate + H(+) (RHEA:63344); L-amino acyl-L-cysteinyl-[protein] + ATP = (1S,4R)-2-(C-substituted-aminomethyl)-4-acyl-2-thiazoline-[protein] + ADP + phosphate + H(+) (RHEA:63348)
Comments:
- Requires Mg(2+).
- The enzyme, which participates in the biosynthesis of ribosomal peptide natural products (RiPPs), converts L-cysteine, L-serine and L-threonine residues to thiazoline, oxazoline, and methyloxazoline rings, respectively.
- The enzyme requires two domains - a cyclodehydratase domain, known as a YcaO domain, and a substrate recognition domain (RRE domain) that controls the regiospecificity of the enzyme.
- The RRE domain can either be fused to the YcaO domain or occur as a separate protein; however both domains are required for activity.
- The enzyme can process multiple residues within the same substrate peptide, and all enzymes characterized so far follow a defined order, starting with the L-cysteine closest to the C-terminus.
- The reaction involves phosphorylation of the preceding ribosomal peptide backbone amide bond, forming ADP and a phosphorylated intermediate, followed by release of the phosphate group.
- In some cases the enzyme catalyzes a side reaction in which the phosphorylated intermediate reacts with ADP to form AMP and diphosphate.
